Espn (MGI:MGI:1861630)
Organism: Mus musculus
Type: Gene Ontology causal activity model

Annotated activities:
- Espn acts causally upstream of or within actin filament bundle assembly [direct assay: PMID 10588661]
- Espn acts causally upstream of or within positive regulation of filopodium assembly [genetic interaction: PMID 22264607]
- Espn acts causally upstream of or within parallel actin filament bundle assembly [direct assay: PMID 10588661]
- Espn acts causally upstream of or within locomotory behavior [mutant phenotype: PMID 16962269]
- Espn has protein binding; input Myo3b [physical interaction: PMID 22264607]
Other statements:
- Espn (located in actin cytoskeleton) [direct assay: PMID 10588661]
- Espn (located in brush border) [author statement supported by traceable reference: PMID 10975527]
- Espn (located in cytoplasm) [sequence orthology: GO_REF:0000008]
- Espn (located in microvillus) [sequence orthology: GO_REF:0000008]
- Espn (located in stereocilium (part of auditory hair cell)) [direct assay: PMID 20510926]
- Espn (located in stereocilium bundle (part of cochlear inner hair cell)) [direct assay: PMID 20016102]
- Espn (located in stereocilium tip (part of cochlear inner hair cell)) [direct assay: PMID 22264607]